Organism: Mus musculus
Source: PhosphoSitePlus regulatory sites

Modified sites with a known effect (2):
- S218 phosphorylation: DTPSDNDsGICMSPE | function: protein degradation | process: neural plasticity | PMID 33198401
- S251 phosphorylation: NLPSPGGsRGSPRPK | function: activity, induced | process: cell growth, altered | PMID 15109498

Protein: Atf4 (activating transcription factor 4)
Protein type: DNA-binding; Transcription factor
UniProt: Q06507
